AP3S2 (adaptor-related protein complex 3, sigma 2 subunit)
Signalling relations curated in SPIKE. Organism: Homo sapiens.

Interacts with: AP3B1 (IP) [PMID 16189514]